Possible Homo sapiens genes, matched automatically to the figure's text: MEG3, HOTAIR, SOCS3, DNMT1, SHOX, SHOX2, PCDH10

Caption: The photo shows the signaling pathways in which each long non-coding factor interacts through different MIR signaling pathways (By Figdraw.)
Paper: Research progress on the development and progression of long non-coding RNA in upper gastrointestinal adenocarcinoma. Haitao Wei, et al. Discov Oncol. 2025 Dec;16(NA). PMC12127259, F2
Pathway figure: Photo shows the signaling pathways in which each long non-coding factor interacts through different MIR signaling pathways (By Figdraw
